Succinimides
Ovis aries, Comparative Toxicogenomics Database, MeSH D013388

Succinimides analog affects the folding of protein:
- PTGS1 (PMID 8648609)
